endophenazine A (cpd34077) in ModelSEED biochemistry

formula C18H15N2O2, charge -1, mass 291.329; SMILES CC(C)=CCc1cccc2nc3cccc(C(=O)[O-])c3nc12; InChIKey WLQXISHGKXGNFV-UHFFFAOYSA-M

MetaCyc CPD-16650

Formed in:
- O2 + 5,10-dihydro-9-dimethylallylphenazine 1-carboxylate => H2O + endophenazine A (rxn48485)
- 0.5 O2 + 5,10-dihydro-9-dimethylallylphenazine 1-carboxylate => H2O + endophenazine A (rxn60320)